# trans-aconitate 2-methyltransferase
KEGG ortholog K00598
Symbol: tam
EC: 2.1.1.144

Functional classification
  KEGG Orthology (KO) > Not Included in Pathway or Brite > Unclassified: metabolism > Enzymes with EC numbers
  Enzymes > 2. Transferases > 2.1  Transferring one-carbon groups > 2.1.1  Methyltransferases > 2.1.1.144  trans-aconitate 2-methyltransferase

Genes in model organisms
  Escherichia coli K-12 MG1655: tam
  Mycobacterium tuberculosis H37Rv: tam
  Pseudomonas aeruginosa PAO1: PA2564

Cross-references
  COG: COG0500
  GO: 0030798

References
  Cai H and Clarke S. A novel methyltransferase catalyzes the methyl esterification of trans-aconitate in Escherichia coli. J Biol Chem 274:13470-9 (1999) PMID:10224113
